Organism: Homo sapiens
Source: miRTarBase
Content: experimentally tested microRNA to target interactions; genes are those of the organism named

Weak evidence from HITS-CLIP, PMID 19536157 (1):
CUL4A

Weak evidence from HITS-CLIP, PMID 23313552 (7):
PDXK, TSLIG3B, GABPB1, SOAT1, DENR, CLPX, ZBTB25

Weak evidence from HITS-CLIP, PMID 23824327 (9):
CLPB, DIO2, EPB41, ZBTB8A, E2F2, HIVEP3, DENND5B, SLC6A6, PGBD4

Weak evidence from HITS-CLIP, PMID 28735896 (1):
- XPC (XPC complex subunit, DNA damage recognition and repair factor)

Weak evidence from PAR-CLIP, HITS-CLIP, PMID 21572407 (1):
- HOOK1 (hook microtubule tethering protein 1)

Weak evidence from PAR-CLIP, PMID 20371350 (1):
- TOMM40 (translocase of outer mitochondrial membrane 40)

Weak evidence from PAR-CLIP, PMID 21572407 (6):
- ASB6 (ankyrin repeat and SOCS box containing 6)
- CALM1 (calmodulin 1)
- IFNAR2 (interferon alpha and beta receptor subunit 2)
- LIN28B (lin-28 RNA binding posttranscriptional regulator B)
- TRIM4 (tripartite motif containing 4)
- XPO1 (exportin 1)

Weak evidence from PAR-CLIP, PMID 22012620 (3):
- COL18A1 (collagen type XVIII alpha 1 chain)
- ETV5 (ETS variant transcription factor 5)
- LEPROTL1 (leptin receptor overlapping transcript like 1)

Weak evidence from PAR-CLIP, PMID 22100165 (27):
AEN, ANXA11, APCDD1, CCDC9B, COX11P1, FBXO11, FMNL3, FXYD2, GMNC, HES2, MCM9, MTMR9, MYH9, NUCKS1, NUDCD1, PAPOLG, PIGM, POLDIP2, RABIF, RLN2, RORA, SP8, THAP1, UBE2D3, ZFAND4,
ZNF264, ZNF772

Weak evidence from PAR-CLIP, PMID 22291592 (2):
- EBAG9 (estrogen receptor binding site associated antigen 9)
- AJAP1 (adherens junctions associated protein 1)

Weak evidence from PAR-CLIP, PMID 23446348 (5):
CBS H3C12 RYK TUBB2A TIAL1

Weak evidence from PAR-CLIP, PMID 23592263 (3):
- E2F3 (E2F transcription factor 3)
- MARCKS (myristoylated alanine rich protein kinase C substrate)
- SORCS2 (sortilin related VPS10 domain containing receptor 2)

Weak evidence from PAR-CLIP, PMID 26701625 (5):
RAB5B, PDLIM5, SLC25A22, TUBB, ARPIN

Weak evidence from PAR-CLIP, PMID 27292025 (1):
- F3 (coagulation factor III, tissue factor)

microRNA: hsa-miR-4538
